A glycan

Properties:
  Mass: 1988.8 (Asn)
  Composition: (Gal)3 (GlcNAc)5 (Man)3 (Asn)1

This glycan is (Gal)3 (GlcNAc)5 (Man)3 (Asn)1.
KEGG glycan G12104

Cross-references:
  CCSD
  GlyTouCan: G29857RC
  JCGGDB: JCGG-STR008928
